PA0268 - Pseudomonadaceae
Pseudomonadaceae, RegPrecise 3

Regulator family: GntR/MocR
Regulator type: Transcription factor
Genomes: Pseudomonas aeruginosa PAO1 (2 genes); Pseudomonas entomophila L48 (1 genes); Pseudomonas mendocina ymp (2 genes)
Most common sites: ATTGGCTAC-(15)-ATTGGCTCT-(5)-GAAGCCAAA, ATTGGCCTC-(15)-ATTGGCTAT-(5)-GGCGGCAGC, ATTGGCCTC-(15)-ATTGGCTAT-(5)-CAGTCCGTA

Regulated gene orthologs, most conserved first:
- PF02627 (4-carboxymuconolactone decarboxylase domain/alkylhydroperoxidase AhpD family core domain protein): 3 of 3 genomes (PA0269, PSEEN3195, Pmen_1084)
- PF07883 (Cupin 2, conserved barrel): 1 of 3 genomes (PA0270)
- PF00892 (Permease of the drug/metabolite transporter (DMT) superfamily): 1 of 3 genomes (Pmen_1083)
